Protein: TNFAIP8L2 (TNF alpha induced protein 8 like 2)
Species: Homo sapiens
Database: PhosphoSitePlus regulatory sites
UniProt: Q6P589

Modified sites with a known effect (1):
- S3 phosphorylation: _____MEsFSSKSLA | function: protein degradation; molecular association, regulation; ubiquitination | protein binding: BTRC (induced) | PMID 32188758
